Candidate Homo sapiens genes, from OCR of the figure and alias matching: C6, GPD1, GDA, PES1, ECE1, TOP1, SIT1, HIP1

Caption: Analysis was completed using the ClueGO plugin for Cytoscape and the Candida Genome Database GOSlim annotation. (A) Genes that are up-expressed in PAC-treated biofilms were enriched for oxidoreductase-activity related genes. (B) Genes that are down-expressed in PAC treated biofilms and the genes mainly fall under processes such as regulation of filamentous growth, adhesion and biofilm formation.
Paper: Cranberry-derived proanthocyanidins induce a differential transcriptomic response within Candida albicans urinary biofilms. Anitha Sundararajan, et al. PLoS One. 2018;13(8):e0201969. PMC6082538, F6
Pathway figure: Cranberry-derived proanthocyanidins induce a differential transcriptomic response within Candida albicans urinary biofilms
